Non-local and local regulation in the context of a metabolic pathway
The Dynamical Emergence of Biology From Physics: Branching Causation via Biomolecules. George F. R. Ellis, et al. Front Physiol. 2018;9:1966. PMC6355675, F2

Non-local and local regulation in the context of a metabolic pathway. Depicted is the overall logical structure of a metabolic pathway module that converts food into energy and proteins, with binding of various factors serving as ON/OFF switches. This enables the top-down effect of the physiological environment. Transcription factors are TF's, enzyme pools are E's, metabolic pools are X's. From Goelzer et al. () (open access).
